# TBP (TATA-box binding protein)

Organism: Homo sapiens
Source: OmniPath curated transcription factor targets

Targets, with the resources that list them (642):
- ACAN: ENCODE-distal
- ACTA1: DoRothEA, PAZAR; PMID 12760745, 9571041
- ACTB: DoRothEA, PAZAR, ReMap; PMID 9571041
- ACTC1: DoRothEA, PAZAR; PMID 9571041
- ACTRT3: ENCODE-proximal
- ADAMTSL1: ENCODE-distal
- ADH1A: DoRothEA, PAZAR; PMID 2050667
- ADIRF: ENCODE-distal
- ADTRP: ENCODE-distal
- AFMID: ENCODE-distal
- AFP: DoRothEA, ENCODE-distal, PAZAR; PMID 11549270, 1689301
- AFTPH: ENCODE-distal
- AGBL5: ENCODE-proximal
- AGFG2: ENCODE-distal
- AGXT: ENCODE-distal
- AIG1: ENCODE-distal
- AKR1C1: ENCODE-distal
- AKR1C3: ENCODE-distal
- ALB: ENCODE-distal
- ALDH4A1: ENCODE-distal
- ALDOC: ENCODE-distal
- ALOXE3: ENCODE-proximal
- AMD1: ENCODE-proximal
- AMDHD1: ENCODE-distal
- ANG: DoRothEA, ENCODE-proximal, ReMap
- ANK1: CollecTRI, ENCODE-distal, ExTRI; PMID 20479128
- ANKRD30BL: ENCODE-proximal
- ANP32E: ENCODE-proximal
- AOC3: ENCODE-distal
- APOBEC3H: ENCODE-distal
- APOH: ENCODE-distal
- APOL4: ENCODE-distal
- APP: CollecTRI, DoRothEA, DoRothEA-A, ENCODE-distal, HTRI, HTRIdb, TRRUST; PMID 8015372
- ARHGAP32: ENCODE-distal
- ARL6IP1: ENCODE-proximal
- ARMC6: ENCODE-distal
- ARRDC3: DoRothEA, ENCODE-proximal, ReMap
- ARSB: ENCODE-distal
- ASCL1: ENCODE-distal
- ASGR1: ENCODE-distal
- ASGR2: ENCODE-distal
- ASH2L (ASH2 like, histone lysine methyltransferase complex subunit): ENCODE-distal
- ASPSCR1 (ASPSCR1 tether for SLC2A4, UBX domain containing): DoRothEA, ENCODE-distal, ReMap
- ATF4: ENCODE-proximal
- AURKB: ENCODE-distal
- B2M: ENCODE-proximal
- B3GNT2: ENCODE-proximal
- B4GAT1: ENCODE-proximal
- BCAS1: ENCODE-distal
- BCL2: CollecTRI, DoRothEA, ExTRI, TRRUST; PMID 11313951
- BCL2A1: ENCODE-distal
- BCLAF1: ENCODE-distal, ENCODE-proximal
- BDKRB1: CollecTRI, DoRothEA, ExTRI, TRRUST; PMID 15705059
- BIN2: ENCODE-distal
- BLNK: ENCODE-distal
- BORCS6: ENCODE-proximal
- BRCA1: ENCODE-distal
- BTG1: ENCODE-proximal
- BUB1 (BUB1 mitotic checkpoint serine/threonine kinase): ENCODE-distal
- C12orf57: ENCODE-proximal
- C16orf54: ENCODE-distal
- C3: ENCODE-distal
- CA5A: ENCODE-distal
- CACNG4: ENCODE-distal
- CALM1: ENCODE-proximal
- CALM2: ENCODE-proximal
- CALML3: ENCODE-distal
- CALML5: ENCODE-distal
- CAP2: ENCODE-distal
- CAPG: ENCODE-distal
- CAPN8: ENCODE-distal
- CAPS: ENCODE-distal
- CASP14: ENCODE-distal
- CBX5: ENCODE-proximal
- CCDC107: ENCODE-proximal
- CCDC183: ENCODE-distal
- CCL14: ENCODE-distal
- CCM2: ENCODE-distal
- CCNB1: CollecTRI, DoRothEA, ExTRI, TRRUST; PMID 17098936
- CCNB1IP1: ENCODE-distal
- CCNK: ENCODE-distal
- CCR10: ENCODE-distal
- CD19: ENCODE-distal
- CD22: ENCODE-distal
- CD37: ENCODE-distal
- CD69 (CD69 molecule): ENCODE-proximal
- CD7: ENCODE-distal
- CD70 (CD70 molecule): ENCODE-distal
- CD74: ENCODE-proximal
- CD79A: ENCODE-distal
- CDKN1A (cyclin dependent kinase inhibitor 1A): CollecTRI, DoRothEA, DoRothEA-A, ExTRI, PAZAR, TRRUST; PMID 15280358, 17130157, 17996705
- CEACAM1: ENCODE-distal
- CEACAM21: ENCODE-distal
- CEACAM5: ENCODE-distal
- CEACAM6: ENCODE-distal
- CES1: ENCODE-distal
- CFAP418: ENCODE-proximal
- CGB2: ENCODE-proximal
- CIITA: ENCODE-distal
- CIRBP: ENCODE-proximal
- CITED2: ENCODE-proximal
- CLEC17A (C-type lectin domain containing 17A): ENCODE-distal
- CLLU1: ENCODE-distal
- CLNK: ENCODE-distal
- CLTC: ENCODE-distal
- COL19A1: ENCODE-distal
- COL1A2: DoRothEA, PAZAR; PMID 12760745
- COL6A1: ENCODE-distal
- CORO1A: ENCODE-distal
- CORO1C: DoRothEA, ENCODE-distal, ReMap
- CPN2: ENCODE-distal
- CPNE5: ENCODE-distal
- CRLS1 (cardiolipin synthase 1): ENCODE-proximal
- CRP: CollecTRI, DoRothEA, ExTRI, TRRUST; PMID 18684932
- CRYBG1: ENCODE-distal
- CRYZL1: ENCODE-distal
- CSAG1: ENCODE-distal
- CSF2: CollecTRI, ENCODE-distal, ExTRI; PMID 18622761
- CSKMT: ENCODE-proximal
- CTAG2: ENCODE-distal
- CXCL16: ENCODE-distal
- CYCS: ENCODE-proximal
- CYP1B1: CollecTRI, ENCODE-distal, ExTRI; PMID 20631054
- CYP24A1: DoRothEA, PAZAR; PMID 7632726, 7829502
- DANCR: ENCODE-proximal
- DARS1 (aspartyl-tRNA synthetase 1): ENCODE-distal
- DBH: DoRothEA, PAZAR; PMID 8753872, 9341190
- DCN: ENCODE-distal
- DDX17: ENCODE-distal
- DDX5: ENCODE-proximal
- DEGS2 (delta 4-desaturase, sphingolipid 2): ENCODE-distal
- DENND1C: ENCODE-distal
- DES: DoRothEA, JASPAR, PAZAR; PMID 9571041
- DHRS2 (dehydrogenase/reductase 2): ENCODE-proximal
- DIO2: DoRothEA, JASPAR, PAZAR; PMID 12082130
- DKK3: ENCODE-distal
- DLK1: ENCODE-distal
- DLK2: ENCODE-distal
- DMKN: ENCODE-distal
- DMRT2: ENCODE-distal
- DNAJB4: DoRothEA, ENCODE-proximal, ReMap
- DOK7: ENCODE-distal
- DPEP1: ENCODE-distal
- DPM1 (dolichyl-phosphate mannosyltransferase subunit 1, catalytic): ENCODE-proximal
- DPP9: DoRothEA, ENCODE-proximal, ReMap
- DSC1: ENCODE-distal
- DSC2: ENCODE-distal
- DSG1: ENCODE-distal
- DSG3: ENCODE-distal
- DYNC1H1: ENCODE-distal
- E2F1 (E2F transcription factor 1): CollecTRI, DoRothEA, TRRUST; PMID 9400991
- EBI3: ENCODE-distal
- ECD: ENCODE-distal
- EEF1A1: ENCODE-proximal
- EEF2: ENCODE-proximal
- EIF1: ENCODE-proximal
- EIF2S2: ENCODE-proximal
- EIF4A2: ENCODE-proximal
- ELN (elastin): ENCODE-distal
- ENTPD1: ENCODE-distal, ENCODE-proximal
- EPB41L2: ENCODE-distal
- EPO: CollecTRI, ENCODE-distal, ExTRI; PMID 9089389
- EPS8L2: ENCODE-distal
- ERBB3: ENCODE-distal
- ETFB: ENCODE-distal
- ETV4 (ETS variant transcription factor 4): ENCODE-distal
- EVL: ENCODE-distal
- FABP3: ENCODE-distal
- FABP6: DoRothEA, PAZAR; PMID 10334992, 10514450
- FADS3: ENCODE-distal
- FAHD2B (fumarylacetoacetate hydrolase domain containing 2B): ENCODE-distal
- FAXDC2: ENCODE-distal
- FBXO17: ENCODE-distal
- FBXO31: ENCODE-proximal
- FCER2 (Fc epsilon receptor II): ENCODE-distal
- FDFT1: ENCODE-distal
- FERMT1: ENCODE-distal
- FGD2: ENCODE-distal
- FGL1 (fibrinogen like 1): ENCODE-distal
- FMC1: ENCODE-proximal
- FMO5: ENCODE-distal
- FN1: CollecTRI, DoRothEA, DoRothEA-A, HTRI, HTRIdb, IntAct, PAZAR; PMID 1404598, 15608673, 1845987, 2170405, 2542772, 8803927
- FOS (Fos proto-oncogene, AP-1 transcription factor subunit): CollecTRI, DoRothEA, ExTRI, NTNU.Curated, TRRUST; PMID 15767669
- FRMD6: ENCODE-distal
- FTCD: ENCODE-distal
- FTL: ENCODE-proximal
- FUS: ARACNe-GTEx, CollecTRI, DoRothEA, ENCODE-proximal, TRRUST; PMID 19841068
- FUT3: ENCODE-distal
- FUT5: ENCODE-distal
- FUT6: ENCODE-distal
- FXYD3: ENCODE-distal
- G6PC1: ENCODE-distal
- GABRE: ENCODE-distal
- GADD45B: ENCODE-proximal
- GATA3: ENCODE-distal
- GCLC: ENCODE-distal
- GFAP: CollecTRI, DoRothEA, ExTRI, PAZAR; PMID 7964717, 1918004, 2234067, 2398353
- GJB1: ENCODE-distal
- GLTPD2: ENCODE-distal
- GNA15: ENCODE-distal
- GOLPH3L: ENCODE-distal
- GPR132: ENCODE-distal
- GPR18: ENCODE-distal
- GPR183: ENCODE-distal
- GPR37: ENCODE-distal
- GPR55: ENCODE-distal
- GPR87: ENCODE-distal
- GPRC5C (G protein-coupled receptor class C group 5 member C): ENCODE-distal
- GPX2: ENCODE-distal
- GRAP2 (GRB2 related adaptor protein 2): ENCODE-distal
- GRHL3: ENCODE-distal
- GSC: ENCODE-distal
- GSDMA: ENCODE-distal
- GSTA4 (glutathione S-transferase alpha 4): ENCODE-proximal
- GTF2H2: ENCODE-distal
- H1-2: CollecTRI, ENCODE-proximal, ExTRI; PMID 12842912, 17978101
- H1-3: ENCODE-proximal
- H1-4: ENCODE-proximal
- H1-5: ENCODE-proximal
- H2AC12: ENCODE-proximal
- H2AC14: ENCODE-proximal
- H2AC17: DoRothEA, ENCODE-proximal, PAZAR; PMID 7642525
- H2AC20: ENCODE-proximal
- H2AC21: ENCODE-proximal
- H2AC25: ENCODE-proximal
- H2AC6: ENCODE-proximal
- H2AC7: ENCODE-proximal
- H2AC8 (H2A clustered histone 8): ENCODE-proximal
- H2AJ: ENCODE-proximal
- H2AX: ENCODE-proximal
- H2AZ1: ENCODE-proximal
- H2BC11 (H2B clustered histone 11): ENCODE-proximal
- H2BC12: ENCODE-proximal
- H2BC13 (H2B clustered histone 13): ENCODE-proximal
- H2BC14: ENCODE-proximal
- H2BC15: ENCODE-proximal
- H2BC17: ENCODE-proximal
- H2BC18: ENCODE-distal, ENCODE-proximal
- H2BC21 (H2B clustered histone 21): ENCODE-distal, ENCODE-proximal
- H2BC26: ENCODE-proximal
- H2BC3: ENCODE-proximal
- H2BC5: ENCODE-proximal
- H2BC6: ENCODE-proximal
- H2BC9: ENCODE-proximal
- H3-3B: DoRothEA, ENCODE-proximal, ReMap
- H3C3: ENCODE-proximal
- H4C9: ENCODE-distal, ENCODE-proximal
- HCFC1: ENCODE-distal
- HCST: ENCODE-distal
- HEPACAM: ENCODE-distal
- HES7: DoRothEA, ENCODE-proximal, ReMap
- HLA-DMA: ENCODE-distal
- HLA-DMB: ENCODE-distal
- HLA-DPA1: ENCODE-distal, ENCODE-proximal
- HLA-DPB1: ENCODE-distal, ENCODE-proximal
- HLA-DQA1: ENCODE-distal, ENCODE-proximal
- HLA-DQA2: ENCODE-distal
- HLA-DQB1: ENCODE-distal
- HLA-DRA: ENCODE-distal, ENCODE-proximal
- HLA-DRB1 (major histocompatibility complex, class II, DR beta 1): ENCODE-distal, ENCODE-proximal
- HLF: ENCODE-distal
- HMGCS2: DoRothEA, PAZAR; PMID 11371553, 9464279
- HMGN4: DoRothEA, ENCODE-proximal, ReMap
- HNRNPA1: ENCODE-proximal
- HNRNPA2B1: ENCODE-proximal
- HNRNPC: ENCODE-proximal
- HNRNPH1: ENCODE-proximal
- HNRNPH3: ENCODE-proximal
- HNRNPR: ENCODE-distal
- HOXA3: ENCODE-distal
- HOXA4: ENCODE-distal
- HOXB9: ENCODE-distal
- HSH2D: ENCODE-distal
- HSP90AB1: ENCODE-proximal
- HSPA1A: DoRothEA, ENCODE-proximal, IntAct
- HSPA1B (heat shock protein family A (Hsp70) member 1B): ENCODE-proximal
- HSPA6: ENCODE-proximal
- ICAM3: ENCODE-distal
- ICAM4: ENCODE-distal
- ICAM5: ENCODE-distal
- ID1: ENCODE-proximal
- ID2 (inhibitor of DNA binding 2): ENCODE-proximal
- IER5 (immediate early response 5): DoRothEA, ENCODE-proximal, JASPAR, ReMap
- IFI27: ENCODE-distal
- IFRD1: ENCODE-proximal
- IGFBP3: CollecTRI, ENCODE-distal, ExTRI; PMID 17888567
- IGFBP4: CollecTRI, DoRothEA, TRRUST; PMID 11058964
- IGFLR1: ENCODE-distal
- IL10: DoRothEA, HOCOMOCO, PAZAR; PMID 10861063, 10903771, 11278848, 12493739
- IL12RB1: ENCODE-distal
- IL13: DoRothEA, HOCOMOCO, PAZAR; PMID 11893731
- IL2: DoRothEA, PAZAR; PMID 1707162, 2848811
- IL21R: ENCODE-distal
- IL4I1: ENCODE-distal
- IL5: DoRothEA, PAZAR; PMID 11579103, 7592673, 7615560, 9234684
- IL6: CollecTRI, DoRothEA, TRRUST; PMID 9209275
- IL7: ENCODE-distal
- ILF2: ENCODE-proximal
- ING1: DoRothEA, ENCODE-proximal, ReMap
- INS-IGF2: DoRothEA, PAZAR; PMID 11544200
- IRAG2: ENCODE-distal
- IRF2: ENCODE-distal
- ITGAL: ENCODE-distal
- ITGAX: ENCODE-distal
- ITGB1BP1 (integrin subunit beta 1 binding protein 1): ENCODE-distal
- ITIH2: ENCODE-distal
- ITPR1 (inositol 1,4,5-trisphosphate receptor type 1): DoRothEA, ENCODE-distal, ENCODE-proximal, JASPAR, ReMap
- JUND: ENCODE-proximal
- KLF1: ENCODE-distal
- KLHL27: ENCODE-proximal
- KLHL30: ENCODE-distal
- KLK10: ENCODE-distal
- KLK11: ENCODE-distal
- KLK5: ENCODE-distal
- KLK6 (kallikrein related peptidase 6): ENCODE-distal
- KLK7: ENCODE-distal
- KLK8 (kallikrein related peptidase 8): ENCODE-distal
- KLK9: ENCODE-distal
- KNL1: ENCODE-proximal
- KRT13: ENCODE-distal
- KRT14: ENCODE-distal
- KRT15 (keratin 15): ENCODE-distal
- KRT16: ENCODE-distal
- KRT19: ENCODE-distal
- KRT31: ENCODE-distal
- KRTDAP: ENCODE-distal
- LAMA3: ENCODE-distal
- LAMA4: ENCODE-distal
- LASP1: DoRothEA, ENCODE-proximal, ReMap
- LAT: CollecTRI, ENCODE-distal, ExTRI; PMID 9200069
- LAT2: ENCODE-distal
- LCN15: ENCODE-distal
- LCP1: DoRothEA, PAZAR; PMID 12082130
- LEP: DoRothEA, PAZAR; PMID 12760745
- LIMK1: ENCODE-distal
- LIN28B: CollecTRI, DoRothEA, ExTRI, ReMap, SIGNOR, TRRUST; PMID 23494474
- LIPG: ENCODE-distal
- LMBRD1: ENCODE-distal
- LPL: DoRothEA, PAZAR; PMID 12760745
- LRG1: ENCODE-distal
- LRPPRC: ENCODE-distal
- LRRC32: ENCODE-distal
- LRSAM1: ENCODE-proximal
- LSR: ENCODE-distal
- LTA4H: ENCODE-proximal
- LY86: ENCODE-distal
- MAGEA12: ENCODE-distal
- MAGEA2B: ENCODE-distal
- MAGEA3: ENCODE-distal
- MAN1C1: ENCODE-distal
- MAP1LC3B: DoRothEA, ENCODE-proximal, ReMap
- MAT2A: ENCODE-proximal
- MAU2 (MAU2 sister chromatid cohesion factor): ENCODE-proximal
- MB: DoRothEA, JASPAR, PAZAR; PMID 9571041
- MBP: CollecTRI, DoRothEA, GEREDB, PAZAR; PMID 1698607, 1690988, 1696259
- MDM4: DoRothEA, ENCODE-proximal, ReMap
- MED16: ENCODE-proximal
- MEIOB: ENCODE-distal
- MGST2: ENCODE-distal
- MIP: DoRothEA, PAZAR; PMID 12760745
- MLH1: ENCODE-distal
- MLPH: ENCODE-distal
- MMD: ENCODE-distal
- MMP13 (matrix metallopeptidase 13): DoRothEA, PAZAR; PMID 11852231, 9138284
- MMRN2: ENCODE-distal
- MOGAT2: ENCODE-distal
- MOGAT3: ENCODE-distal
- MPHOSPH6: ENCODE-distal
- MPZL1: DoRothEA, ENCODE-proximal, ReMap
- MRGPRF: ENCODE-distal
- MRPS18B: ENCODE-proximal
- MSC: ENCODE-distal
- MTRNR2L1: ENCODE-proximal
- MYC: CollecTRI, DoRothEA, ExTRI, FANTOM4, IntAct, JASPAR, ReMap, TRRUST; PMID 14506152, 15876353, 20886042, 7880838, 9797456
- MYEOV: ENCODE-distal
- MYH14: ENCODE-distal
- MYH3: ENCODE-distal
- MYH8: ENCODE-distal
- MYL11: DoRothEA, ENCODE-distal, ReMap
- MYL2: ENCODE-distal
- MYLIP: ENCODE-proximal
- MYNN: ENCODE-proximal
- MYO16: ENCODE-distal
- MYO1B: ENCODE-distal
- MYO3B: ENCODE-distal
- MYO7A: ENCODE-distal
- MYOG (myogenin): CollecTRI, DoRothEA, ExTRI, PAZAR; PMID 8264638, 9571041
- NACC1: ENCODE-distal
- NAPSA: ENCODE-distal
- NASP: ENCODE-proximal
- NDRG2: ENCODE-distal
- NDUFS7: ENCODE-proximal
- NEK6: ENCODE-distal
- NF1: CollecTRI, DoRothEA, ExTRI, NTNU.Curated, TRRUST; PMID 15767669
- NIBAN3: ENCODE-distal
- NKG7: ENCODE-distal
- NKIRAS1 (NFKB inhibitor interacting Ras like 1): ENCODE-proximal
- NLE1: ENCODE-proximal
- NOTUM: ENCODE-distal
- NPIPA1: ENCODE-distal
- NPM1: ENCODE-proximal
- NPR1: ENCODE-proximal
- NR0B2: DoRothEA, ENCODE-distal, PAZAR; PMID 11030332
- NR5A1: ENCODE-distal
- NSD2: ENCODE-distal
- NSL1: ENCODE-proximal
- NUCLEOLIN: ENCODE-distal
- NUFIP2: ENCODE-proximal
- NUP214: ENCODE-proximal
- NXF1: ENCODE-proximal
- NXF3: ENCODE-distal
- OAZ1 (ornithine decarboxylase antizyme 1): ENCODE-proximal
- OFD1: ENCODE-distal
- OPTN: ENCODE-distal
- OR2B2: ENCODE-proximal
- P2RY10: ENCODE-distal
- P2RY11: ENCODE-distal
- P2RY2: ENCODE-distal
- PALS2: ENCODE-distal
- PARP16: ENCODE-proximal
- PARP2: ENCODE-proximal
- PCNA: ENCODE-proximal
- PDE4D: DoRothEA, ENCODE-distal, ReMap
- PERP: ENCODE-distal
- PIGZ: ENCODE-distal
- PIK3AP1: ENCODE-distal
- PLCD1: ENCODE-distal
- PLCG2: ENCODE-distal
- PLEK: ENCODE-distal
- PLEKHG2: ENCODE-proximal
- PLXDC1 (plexin domain containing 1): ENCODE-proximal
- PMF1 (polyamine modulated factor 1): CollecTRI, DoRothEA, DoRothEA-A, ENCODE-proximal, ORegAnno, PAZAR; PMID 2153298, 2159384, 9388207
- PNN: ENCODE-proximal
- POC1B: ENCODE-distal
- POLDIP3 (DNA polymerase delta interacting protein 3): ENCODE-proximal
- POLG: ENCODE-proximal
- POLR2A: ENCODE-proximal
- POLR2J3: ENCODE-distal
- POLR3E: ENCODE-proximal
- POU2F2: ENCODE-distal
- PPBP: CollecTRI, DoRothEA, TRRUST; PMID 7958954
- PPP1R10: ENCODE-proximal
- PPP1R13B: ENCODE-distal
- PPP1R15A: ENCODE-proximal
- PPP6R3: ENCODE-proximal
- PRDX1: ENCODE-proximal
- PRKCB: ENCODE-distal
- PRL: DoRothEA, PAZAR; PMID 2550324
- PRMT1: ENCODE-distal
- PRMT5: ENCODE-proximal
- PRNP: ENCODE-distal
- PROM2: ENCODE-distal
- PRR15L: ENCODE-distal
- PRR16: ENCODE-distal
- PSMB3 (proteasome 20S subunit beta 3): ENCODE-proximal
- PSMB9: ENCODE-distal
- PSMD5 (proteasome 26S subunit, non-ATPase 5): ENCODE-proximal
- PTGS1: ENCODE-distal
- PTHLH: ENCODE-distal
- PTMA: DoRothEA, ENCODE-proximal, ReMap
- PTPN7: ENCODE-distal
- PTPRC: ENCODE-distal
- PTPRS: ENCODE-distal
- QSOX1: ENCODE-distal
- RAB11A: DoRothEA, ENCODE-proximal, ReMap
- RAB38: ENCODE-distal
- RAB3IL1: ENCODE-distal
- RABL6: ENCODE-distal
- RAMP1: ENCODE-distal
- RARB: CollecTRI, DoRothEA, ExTRI, GEREDB, PAZAR; PMID 1316240, 8971343, 2153268, 2164682, 7969156
- RASAL3: ENCODE-distal
- RBM24: ENCODE-distal
- RBM39 (RNA binding motif protein 39): ENCODE-proximal
- RDX: ENCODE-distal
- RECQL5: ENCODE-distal
- RGS1: ENCODE-proximal
- RHO: DoRothEA, PAZAR; PMID 11333267
- RHOB: ENCODE-proximal
- RIPOR3: ENCODE-distal
- RMI2: ENCODE-distal
- RNASE4: DoRothEA, ENCODE-proximal, ReMap
- RNASE7: ENCODE-distal
- RPL10: ENCODE-proximal
- RPL10A: ENCODE-proximal
- RPL11: ENCODE-proximal
- RPL12: ENCODE-proximal
- RPL13A: ENCODE-distal, ENCODE-proximal
- RPL15: ENCODE-proximal
- RPL23A: ENCODE-proximal
- RPL29: ENCODE-proximal
- RPL3: ENCODE-proximal
- RPL36: ENCODE-proximal
- RPL37: ENCODE-proximal
- RPL37A: ENCODE-proximal
- RPL41: ENCODE-proximal
- RPL8: ENCODE-proximal
- RPLP0: ENCODE-proximal
- RPLP1: ENCODE-proximal
- RPS12: ENCODE-proximal
- RPS18: ENCODE-proximal
- RPS2: ENCODE-proximal
- RPS20: ENCODE-proximal
- RPS26 (ribosomal protein S26): ENCODE-proximal
- RPS27: ENCODE-proximal
- RPS29: ENCODE-proximal
- RPS3A: ENCODE-proximal
- RPS5: ENCODE-proximal
- RPS6: ENCODE-proximal
- RPS8: ENCODE-proximal
- RPS9: ENCODE-proximal
- RPSA: ENCODE-proximal
- RSPH1: ENCODE-distal
- RTBDN: ENCODE-distal
- RUNX3: ENCODE-distal
- SACM1L: ENCODE-proximal
- SAT1: ENCODE-distal
- SBSN: ENCODE-distal
- SCAND3: DoRothEA, ENCODE-proximal, ReMap
- SCEL: ENCODE-distal
- SDE2: ENCODE-proximal
- SDF2L1: ENCODE-proximal
- SDR42E1: ENCODE-distal
- SELENOP: ENCODE-proximal
- SEPHS2: ENCODE-proximal
- SERPINA1: ENCODE-distal
- SERPINB13: ENCODE-distal
- SERPINB2 (serpin family B member 2): ENCODE-distal
- SERPINB3: ENCODE-distal
- SERPINB5: ENCODE-distal
- SERPINB7: ENCODE-distal
- SERPINE1: DoRothEA, JASPAR, PAZAR; PMID 11877282, 8672239, 9427542
- SERPINF2: ENCODE-distal
- SFPQ: ENCODE-proximal
- SFRP4: ENCODE-distal
- SHD: ENCODE-distal
- SHF: ENCODE-proximal
- SIX2 (SIX homeobox 2): ENCODE-distal
- SKAP1: ENCODE-distal
- SLC13A3: ENCODE-distal
- SLC13A5: ENCODE-distal
- SLC16A14: ENCODE-distal
- SLC27A4: ENCODE-proximal
- SLC2A5: ENCODE-distal
- SLC35D4: ENCODE-distal
- SLC39A5: ENCODE-distal
- SLC3A2: DoRothEA, ENCODE-proximal, ReMap
- SLC45A2: ENCODE-distal
- SLC9A1: ENCODE-proximal
- SMARCC2: ENCODE-proximal
- SNHG12: ENCODE-proximal
- SNRNP27: ENCODE-proximal
- SOAT2: ENCODE-distal
- SP140 (SP140 nuclear body protein): ENCODE-distal
- SPI1: ENCODE-distal
- SPIB: ENCODE-distal
- SPN: ENCODE-distal
- SRCAP: ENCODE-distal
- SRGN: ENCODE-proximal
- SRSF2: DoRothEA, ENCODE-proximal, PAZAR; PMID 12760745
- SRSF3: ENCODE-proximal
- SRSF6: ENCODE-proximal
- SRSF7: ENCODE-proximal
- ST6GALNAC1: ENCODE-distal
- ST8SIA2: ENCODE-distal
- STAP1: ENCODE-distal
- STAR: ENCODE-distal
- STAT5A: ENCODE-distal
- STX17: ENCODE-distal
- STX5: ENCODE-proximal
- SUB1: CollecTRI, ENCODE-distal, ExTRI; PMID 9512709, 9792714
- SUGP1: ENCODE-proximal
- SULT1A1: ENCODE-distal
- SULT1A2: ENCODE-distal
- SULT1A4: ENCODE-distal
- SULT2A1: ENCODE-distal
- SYVN1: ENCODE-distal
- TAL1: ENCODE-distal
- TAMALIN: ENCODE-distal
- TATDN3: ENCODE-distal, ENCODE-proximal
- TBC1D16: ENCODE-distal
- TBX21 (T-box transcription factor 21): ENCODE-distal
- TCIM: ENCODE-proximal
- TESC: ENCODE-distal
- TEX15: ENCODE-distal
- TFF1: ENCODE-distal
- TFRC (transferrin receptor): CollecTRI, ENCODE-proximal, GEREDB; PMID 17125792
- THAP7 (THAP domain containing 7): ENCODE-proximal
- THBS1: DoRothEA, ENCODE-proximal, PAZAR; PMID 7798257
- TIA1: ENCODE-proximal
- TKFC: ENCODE-distal
- TKTL1: ENCODE-distal
- TLR1: ENCODE-distal
- TLR10: ENCODE-distal
- TLR6: ENCODE-distal
- TLR7: ENCODE-distal
- TM4SF1: ENCODE-proximal
- TM4SF5: ENCODE-distal
- TMEM107: ENCODE-proximal
- TMEM119: ENCODE-distal
- TMEM233: ENCODE-distal
- TMEM259: ENCODE-proximal
- TNS4: ENCODE-distal
- TOB2 (transducer of ERBB2, 2): ENCODE-proximal
- TP53AIP1: ENCODE-distal
- TRAF3 (TNF receptor associated factor 3): ENCODE-distal
- TRIM41: DoRothEA, ENCODE-proximal, ReMap
- TRIM7: ENCODE-proximal
- TRIM73: ENCODE-distal
- TTI2: ENCODE-proximal
- TUBA1C: DoRothEA, ENCODE-proximal, ReMap
- TUBB4B: ENCODE-proximal
- UBAC1: ENCODE-distal
- UBC: DoRothEA, ENCODE-proximal, ReMap
- UBE2S: ENCODE-proximal
- UBXN11: ENCODE-distal
- UCHL1: ENCODE-proximal
- UNC45B: ENCODE-proximal
- UPK1B: ENCODE-distal
- UQCRC2: ENCODE-proximal
- USP20: ENCODE-distal
- VIM: ENCODE-distal
- VPS52: ENCODE-proximal
- WBP4: ENCODE-proximal
- WDR54: ENCODE-distal
- WDR74: ENCODE-proximal
- XG: ENCODE-distal
- ZBTB32: ENCODE-distal
- ZBTB37: ENCODE-proximal
- ZBTB4: ENCODE-proximal
- ZC3H7A: ENCODE-distal
- ZCCHC7: ENCODE-distal
- ZFP36: ENCODE-proximal
- ZIM2: ENCODE-distal
- ZMYND8: DoRothEA, ENCODE-distal, JASPAR, ReMap
- ZNF175: ENCODE-distal
- ZNF184: DoRothEA, ENCODE-proximal, ReMap
- ZNF280A: ENCODE-proximal
- ZNF280D: ENCODE-distal
- ZNF460: ENCODE-distal
- ZNF587: ENCODE-distal
- ZNF805: ENCODE-distal
- ZNFX1: ENCODE-proximal
